deoxyribonucleic acid (Homo sapiens): relations recorded in Recon X
The pairs below are inferred automatically from reactions and complexes. Any citations are for those, not for the pair itself.

deoxyribonucleic acid is used to produce DNA 5-methylcytosine [PMID 1594447]; L-adenosylselenohomocysteine; S-adenosyl-L-homocysteine [PMID 1594447].
deoxyribonucleic acid reacts with L-adenosylselenomethionine; S-adenosyl-L-methionine [PMID 1594447].